Ortholog: transcription factor Clamp
KEGG ortholog K29158
Symbol: CLAMP
